ZDB-PUB-190427-3 stim1a and axon guidance
GO-CAM causal activity model. Organism: Danio rerio.

Activities:
1. activity of stim1a [mutant phenotype: PMID 31023836]
   is causally upstream of, positive effect (+) axon extension involved in axon guidance [mutant phenotype: PMID 31023836]
Other statements:
- axon extension involved in axon guidance
- molecular_function
- stim1a

Gene products: stim1a